Reaction: AminoDAHP <-> Phosphate + AminoDHQ (SABIO-RK)
Pathways: Biosynthesis of ansamycins; Biosynthesis of secondary metabolites
KEGG Reaction: R06592